MNXR195247: SARS coronavirus main proteinase

Reaction: SGLRKAK-(QXL520)-NH2 (MNXM1137522) + (HiLyteFluor488)-ESATLQ (MNXM1137523) = (HiLyteFluor488)-ESATLQSGLRKAK-(QXL520)-NH2 (MNXM1137524) + H2O (WATER)
Not balanced or not checked.
Compounds:
- SGLRKAK-(QXL520)-NH2 (MNXM1137522; sabiorkM:32320)
- (HiLyteFluor488)-ESATLQ (MNXM1137523; sabiorkM:32321)
- (HiLyteFluor488)-ESATLQSGLRKAK-(QXL520)-NH2 (MNXM1137524; sabiorkM:32322)
- H2O (WATER; mnx:WATER), H2O, charge 0, SMILES [H]O[H]
EC numbers: 3.4.22.69 (SARS coronavirus main proteinase)

The same reaction in each source database:
- SABIO-RK 15877: H2O + (HiLyteFluor488)-ESATLQSGLRKAK-(QXL520)-NH2 = SGLRKAK-(QXL520)-NH2 + (HiLyteFluor488)-ESATLQ
